Text mining of the figure suggests these Homo sapiens genes: LRP6, LRP5, APC, CTNNB1, RP6, BCL9
Text mining of the figure suggests these Mus musculus genes: Lrp6, Lrp5, Apc, Ctnnb1, Bcl9

Caption: Hypothetical diagram of the effect of TCM monomer on the inflammatory response after SCI and its molecular mechanism via the Wnt/β-catenin/NF-κB signaling pathway. APC: Adenomatous polyposis coli; GSK-3: Glycogen synthase kinase-3; LRP5/6: Low density lipoprotein related protein5/6; LEF: Lymphoid enhancing factor; NF-κB: Nuclear factor-kappa B; P: Phosphorylation; SCI: Spinal cord injury; TCF: T-cell factor; TCM: Traditional Chinese medicine.
Paper: Potential therapeutic mechanism of traditional Chinese medicine monomers on neurological recovery after spinal cord injury. Tao Zhang, et al. Chin Med J (Engl). 2021 Jul 20;134(14):1681-1683. PMC8318647, F1
Pathway figure: Therapeutic mechanism of traditional Chinese medicine monomers on neurological recovery after spinal cord injury
